Cysteamine
Danio rerio, Comparative Toxicogenomics Database, MeSH D003543

Cysteamine results in increased expression of mRNA:
- axin2, btd, ctnnb2, cxcl18b, cxcl8a, fasn, hmgcra, ifng1, lef1, srebf2 (PMID 37236339)

Cysteamine results in decreased expression of mRNA:
- abca1a, abca1b, pparg (PMID 37236339)

Cysteamine results in increased expression of protein:
- got1, gpt (PMID 37236339)

Interactions in context:
- Cysteamine inhibits the reaction [Dimethyl Fumarate results in decreased expression of CAT protein] (PMID 38272385)
- IWR-1 compound inhibits the reaction [Cysteamine results in decreased expression of PPARG mRNA] (PMID 37236339)
- Cysteamine inhibits the reaction [Dimethyl Fumarate results in decreased expression of SOD1 protein] (PMID 38272385)
- Cysteamine results in decreased expression of and results in decreased activity of SOD1 mRNA (PMID 37236339)
- Cysteamine results in decreased expression of and results in decreased activity of SOD2 mRNA (PMID 37236339)

Effects on cell and tissue processes:
- Cysteamine results in increased negative regulation of lipid metabolic process, in Liver (PMID 37236339)
- Cysteamine results in increased negative regulation of macrophage proliferation, in Head (PMID 37236339)
- [Cysteamine results in increased positive regulation of canonical Wnt signaling pathway] which affects regulation of lipid metabolic process, in Embryo, Nonmammalian (PMID 37236339)
- Cysteamine results in increased positive regulation of lipid catabolic process, in Embryo, Nonmammalian (PMID 37236339)
- Cysteamine results in increased positive regulation of neutrophil extravasation, in Liver (PMID 37236339)
- Cysteamine results in increased positive regulation of reactive oxygen species biosynthetic process, in Embryo, Nonmammalian (PMID 37236339)
- Cysteamine affects regulation of cholesterol metabolic process, in Torso (PMID 37236339)
- Cysteamine inhibits the reaction [Dimethyl Fumarate affects regulation of heart morphogenesis], in Embryo, Nonmammalian, Heart (PMID 38272385)
- Cysteamine affects regulation of triglyceride metabolic process, in Torso (PMID 37236339)
